YER138C (SGD:S000000940)
Organism: Saccharomyces cerevisiae S288C
Type: Gene Ontology causal activity model

Annotated activities:
- YER138C has DNA-directed DNA polymerase activity [sequence similarity: PMID 9582191]
- YER138C has RNA binding [sequence similarity: PMID 9582191]
- YER138C has RNA nuclease activity [sequence similarity: PMID 9582191]
- YER138C has RNA-directed DNA polymerase activity [sequence similarity: PMID 9582191]
- YER138C acts in retrotransposition [sequence similarity: PMID 9582191]
- YER138C has peptidase activity [sequence similarity: PMID 9582191]
- YER138C has zinc ion binding [automatically integrated combinatorial: PMID 30358795]
Other statements:
- YER138C (located in nucleus) [direct assay: PMID 9448009]
- YER138C (located in retrotransposon nucleocapsid) [sequence similarity: PMID 9582191]